MAP3K5
Type: protein
Organism: Homo sapiens
Identifier: Q99683
Protein name: Mitogen-activated protein kinase kinase kinase 5

Curated causal relations that act on it:
MAPK1 (Mitogen-activated protein kinase 1) up-regulates MAP3K5 (indirect).
  Evidence (PMID 16709866; Homo sapiens, neutrophil): The role of members of the arrestin family to mediate kinase activation is also a well-established phenomenon, including activation of members of the src family, erk1/2, and jnk3. Activation often includes the recruitment and interaction of arrestins with upstream mapks (ask1, mek3, mkk3, and mek kinase-2).

ROS (stimulus) up-regulates MAP3K5 (indirect).
  Evidence (PMID 11266364; Homo sapiens): TNF- but not Fas-induced apoptosis requires ROS-dependent activation of ASK1_JNK/p38 pathways. Thus, ASK1 is selectively required for TNF- and oxidative stress-induced sustained activations of JNK/p38 and apoptosis.

SOD1 (Superoxide dismutase [Cu-Zn]) up-regulates MAP3K5 (indirect).
  Evidence (PMID 18519638; Mus musculus, NSC-34 cell; P00441:p.Gly94Ala (mutation causing interaction); P00441:p.Gly86Arg (mutation causing interaction); P00441:p.Ala5Val (mutation causing interaction)): To investigate the role of ASK1 in the motor neurotoxicity by SOD1mut, we examined whether SOD1mut activates ASK1 as assessed by in vitro kinase assay. Expression of SOD1mut, but not SOD1wt, activated endogenous ASK1 (Fig. 4A, top panel). We next examined whether SOD1mut-induced ASK1 activation is mediated by ER stress.

DAB2IP (Disabled homolog 2-interacting protein) up-regulates the activity of MAP3K5 by binding.
  Evidence (PMID 27858941; Homo sapiens): DAB2IP also mediates recruitment of PP2A to ASK1, binding both proteins through its C2 domain; this favors removal of the inhibitory S967 phosphorylation and further activation of ASK1

DAXX (Death domain-associated protein 6) up-regulates MAP3K5 by binding.
  Evidence (PMID 9743501; Homo sapiens): Daxx was found to activate the jnk kinase kinase ask1, and overexpression of a kinase-deficient ask1 mutant inhibited fas- and daxx-induced apoptosis and jnk activation.

FAS (Tumor necrosis factor receptor superfamily member 6) up-regulates MAP3K5 by binding.
  Evidence (PMID 11495919; Homo sapiens): Ask1 binds fas

TRAF2 (TNF receptor-associated factor 2) up-regulates the activity of MAP3K5 by binding.
  Evidence (PMID 10688666; Homo sapiens): Tnf receptor (tnfr) associated factor 2 (traf2), an adapter protein that couples tnfrs to the sapks and p38s, can activate ask1 in vivo and can interact in vivo with the amino- and carboxyl-terminal noncatalytic domains of the ask1 polypeptide
  Evidence (PMID 9774977; Homo sapiens): Traf2 is a strong activator of ask1

PGAM5 (Serine/threonine-protein phosphatase PGAM5, mitochondrial) up-regulates the activity of MAP3K5 by dephosphorylation at Thr838 (GINPCTEtFTGTLQY).
  Evidence (PMID 19590015; Homo sapiens, HEK-293 cell): PGAM5 Is a Protein Ser/Thr Phosphatase That Activates ASK1. PGAM5 Dephosphorylates ASK1. This dephosphorylation unleashes phosphorylation ofThr-838 in the kinase domain, with activation of ASK1.

PP2Ca_R1A_Bd (complex: PPP2R1A, PPP2CA, PPP2R2B) up-regulates the activity of MAP3K5 by dephosphorylation at Ser966 (NEYLRSIsLPVPVLV).
  Evidence (PMID 27858941; Homo sapiens): DAB2IP also mediates recruitment of PP2A to ASK1, binding both proteins through its C2 domain; this favors removal of the inhibitory S967 phosphorylation and further activation of ASK1

PTPN11 (Tyrosine-protein phosphatase non-receptor type 11) up-regulates MAP3K5 by dephosphorylation at Tyr718 (IPERDSRySQPLHEE).
  Evidence (PMID 19287004; Homo sapiens): Previously we have shown that tyrosine 718 of ask1 when phosphorylated is critical for socs1 binding and socs1-mediated degradation of ask1we identified jak2 and shp2 as a tyr-718-specific kinase and phosphatase, respectively.

PTPN11 (Tyrosine-protein phosphatase non-receptor type 11) stabilizes MAP3K5 by dephosphorylation.
  Evidence (PMID 19287004; Homo sapiens, aorta cell line): In this study, we identified JAK2 and SHP2 as a Tyr-718-specific kinase and phosphatase, respectively.

DYRK1A (Dual specificity tyrosine-phosphorylation-regulated kinase 1A) up-regulates the activity of MAP3K5 by phosphorylation.
  Evidence (PMID 22110360; Homo sapiens): Moreover, Dyrk1A appears to directly phosphorylate the C-terminal domain of ASK1. The current finding that Dyrk1A enhances the activities of ASK1 and JNK1, it could act as a pro-apoptotic player.

LRRK2 (Leucine-rich repeat serine/threonine-protein kinase 2) up-regulates the activity of MAP3K5 by phosphorylation at Thr825 (LKISDFGtSKRLAGI).
  Evidence (PMID 28888991; Homo sapiens, HEK-293 cell): LRRK2 phosphorylated ASK1 at Thr832 that is adjacent to Thr845, which serves as an autophosphorylation site.

MAP3K5 (Mitogen-activated protein kinase kinase kinase 5) up-regulates the activity of MAP3K5 by phosphorylation at Thr813 (GDNVLINtYSGVLKI), Thr842 (CTETFTGtLQYMAPE), Thr838 (GINPCTEtFTGTLQY).
  Evidence (PMID 17937911; Homo sapiens): Reporter gene assays showed that all three identified in vitro autophosphorylation sites (thr813, thr838, thr842) regulate ask1 signalingmutation of thr838 drastically reduced reporter gene activity when compared to unstimulated control levels. Interestingly, mutation of the other two sites also provided a significant reduction in ask1 function (figure 6a), suggesting that autophosphorylation at the residues thr842 and thr813 regulates ask1 signaling.

MAP3K6 (Mitogen-activated protein kinase kinase kinase 6) up-regulates the activity of MAP3K5 by phosphorylation at Thr838 (GINPCTEtFTGTLQY).
  Evidence (PMID 17210579; Homo sapiens): These results suggested that ASK2 activates ASK1 by direct phosphorylation of Thr838 of ASK1.

MAP3K6 (Mitogen-activated protein kinase kinase kinase 6) stabilizes MAP3K5 by phosphorylation at Thr838 (GINPCTEtFTGTLQY).
  Evidence (PMID 17210579; Homo sapiens): ASK2 Activates ASK1 by Phosphorylation

MELK (Maternal embryonic leucine zipper kinase) up-regulates the activity of MAP3K5 by phosphorylation.
  Evidence (PMID 24185907; Homo sapiens): MELK, as an upstream kinase of ASK1, phosphorylates threonine 838 in an activation loop of human ASK1, thereby stimulating ASK1 kinase activity.

SLK (STE20-like serine/threonine-protein kinase) up-regulates MAP3K5 by phosphorylation.
  Evidence (PMID 16316999; Homo sapiens, kidney): Induction of apoptosis by the ste20-like kinase slk, a germinal center kinase that activates apoptosis signal-regulating kinase and p38

14-3-3 (protein family: YWHAQ, YWHAB, SFN, YWHAG, YWHAE, YWHAZ, YWHAH) down-regulates MAP3K5 by binding.
  Evidence (PMID 10411906; Homo sapiens, HeLa cell; Ser-967 is a critical component of the 14-3-3 interaction site of ASK1 and suggest that phosphorylation of this residue may be the major mode of regulation of 14-3-3 binding to ASK1): 14-3-3 may suppress ask1-induced cell death by directly inhibiting the catalytic activity of ask1.

HSPA2 (Heat shock-related 70 kDa protein 2) down-regulates MAP3K5 by binding.
  Evidence (PMID 12391142; Homo sapiens): Coimmunoprecipitation analysis revealed a physical interaction between endogenous hsp72 and ask1 in nih 3t3 cells exposed to mild heat shock. Hsp72 blocked both the homo-oligomerization of ask1 and ask1-dependent apoptosis.

RAF1 (RAF proto-oncogene serine/threonine-protein kinase) down-regulates MAP3K5 by binding.
  Evidence (PMID 11427728; Homo sapiens): Raf-1 interacts with the proapoptotic, stress-activated protein kinase ask1 (apoptosis signal-regulating kinase 1) in vitro and in vivo.

CDC25C (M-phase inducer phosphatase 3) down-regulates the activity of MAP3K5 by dephosphorylation.
  Evidence (PMID 32518522; Homo sapiens): At the interval CDC25C inhibits ASK1, dephosphorylating pThr838 in its activation loop. CDC25C dephosphorylates ASK1 to inhibit its activity during the interphase.

DUSP12 (Dual specificity protein phosphatase 12) down-regulates the activity of MAP3K5 by dephosphorylation.
  Evidence (PMID 33811209; Homo sapiens): Our study showed that DUSP12 inhibited ASK1-JNK activation and DUSP12 can directly bind to and dephosphorylate ASK1.

PPM1L (Protein phosphatase 1L) down-regulates MAP3K5 by dephosphorylation at Thr838 (GINPCTEtFTGTLQY).
  Evidence (PMID 17456047; Homo sapiens, brain, kidney): Exogenous pp2cepsilon associated with exogenous ask1 in hek-293 cells under non-stressed conditions, inactivating ask1 by decreasing thr845 phosphorylation

PPP5C (Serine/threonine-protein phosphatase 5) down-regulates the activity of MAP3K5 by dephosphorylation at Thr838 (GINPCTEtFTGTLQY), Thr842 (CTETFTGtLQYMAPE).
  Evidence (PMID 11689443; Homo sapiens, HeLa cell): Pp5 directly dephosphorylated an essential phospho-threonine residue within the kinase domain of ask1 and thereby inactivated ask1 activity in vitro and in vivo.
  Evidence (PMID 11689443; Mus musculus): After exposure of cells to H2O2, ASK1 is transiently activated by autophosphorylation at Thr845. The protein then associates with PP5 (protein serine/threonine phosphatase 5), which inactivates ASK1 by dephosphorylation of Thr845.

AKT (protein family: AKT1, AKT2, AKT3) down-regulates the activity of MAP3K5 by phosphorylation at Ser83 (ATRGRGSsVGGGSRR).
  Evidence (PMID 11154276; Homo sapiens, HEK-293 cell): Akt phosphorylates and negatively regulates apoptosis signal-regulating kinase 1 akt decreased ask1 kinase activity stimulated by both oxidative stress and overexpression in 293 cells by phosphorylating a consensus akt site at serine 83 of ask1.

AKT1 (RAC-alpha serine/threonine-protein kinase) down-regulates the activity of MAP3K5 by phosphorylation at Ser83 (ATRGRGSsVGGGSRR).
  Evidence (PMID 11154276; Homo sapiens, HEK-293 cell): Akt phosphorylates and negatively regulates apoptosis signal-regulating kinase 1 akt decreased ask1 kinase activity stimulated by both oxidative stress and overexpression in 293 cells by phosphorylating a consensus akt site at serine 83 of ask1.

AKT2 (RAC-beta serine/threonine-protein kinase) down-regulates the activity of MAP3K5 by phosphorylation at Ser83 (ATRGRGSsVGGGSRR).
  Evidence (PMID 12697749; Homo sapiens, breast cancer cell): Akt2 interacts with and phosphorylates ask1 at ser-83 resulting in inhibition of its kinase activity

JAK2 (Tyrosine-protein kinase JAK2) destabilizes MAP3K5 by phosphorylation at Tyr718 (IPERDSRySQPLHEE).
  Evidence (PMID 19287004; Homo sapiens, aorta cell line): Furthermore, JAK2, but not JAK1, directly bound to and phosphorylated ASK1 at Tyr-718, leading to an enhanced association of ASK1 with SOCS1 and subsequent ASK1 degradation.

JAK2 (Tyrosine-protein kinase JAK2) down-regulates MAP3K5 by phosphorylation at Tyr718 (IPERDSRySQPLHEE).
  Evidence (PMID 19287004; Homo sapiens): Previously we have shown that tyrosine 718 of ask1 when phosphorylated is critical for socs1 binding and socs1-mediated degradation of ask1we identified jak2 and shp2 as a tyr-718-specific kinase and phosphatase, respectively.

PIM (protein family: PIM1, PIM3, PIM2) down-regulates MAP3K5 by phosphorylation at Ser83 (ATRGRGSsVGGGSRR).
  Evidence (PMID 19749799; Homo sapiens, NCI-H1299 cell): Pim1 phosphorylates and negatively regulates ask1-mediated apoptosispim1 phosphorylation of ask1 on ser83 inhibited ask1-mediated c-jun n-terminal kinase phosphorylation

PIM1 (Serine/threonine-protein kinase pim-1) down-regulates MAP3K5 by phosphorylation at Ser83 (ATRGRGSsVGGGSRR).
  Evidence (PMID 19749799; Homo sapiens, NCI-H1299 cell): Pim1 phosphorylates and negatively regulates ask1-mediated apoptosispim1 phosphorylation of ask1 on ser83 inhibited ask1-mediated c-jun n-terminal kinase phosphorylation

RPS6KA3 (Ribosomal protein S6 kinase alpha-3) down-regulates the activity of MAP3K5 by phosphorylation at Ser83 (ATRGRGSsVGGGSRR), Thr1109 (DRKIIATtLSKLKLE), Thr1326 (VNGADEDtISRFLAE).
  Evidence (PMID 23608533; Homo sapiens, HEK-293T cell): We provide evidence to show that RSK2 inhibits ASK1 by phosphorylating S83, T1109, and T1326 through a novel mechanism in which phospho-T1109/T1326 inhibits ATP binding to ASK1, while phospho-S83 attenuates ASK1 substrate MKK6 binding.

CDON (Cell adhesion molecule-related/down-regulated by oncogenes) acts, with unknown effect, on MAP3K5 by binding; acting in CDON/SPAG9.
  Evidence (PMID 22337877; Mus musculus, C2C12 cell, myoblast, HEK-293T cell): Cdo and jlp interacted with ask1 or tak1 in 293t cells and c2c12 myoblasts

CDON/SPAG9 (complex: SPAG9, CDON) acts, with unknown effect, on MAP3K5 by binding.
  Evidence (PMID 22337877; Mus musculus, C2C12 cell, myoblast, HEK-293T cell): Cdo and jlp interacted with ask1 or tak1 in 293t cells and c2c12 myoblasts

SPAG9 (C-Jun-amino-terminal kinase-interacting protein 4) acts, with unknown effect, on MAP3K5 by binding; acting in CDON/SPAG9.
  Evidence (PMID 22337877; Mus musculus, C2C12 cell, myoblast, HEK-293T cell): Cdo and jlp interacted with ask1 or tak1 in 293t cells and c2c12 myoblasts